Gibberellin 19 (cpd01389) in ModelSEED biochemistry

formula C20H24O6, charge -2, mass 360.0; SMILES C=C1C[C@]23C[C@@]1(O)CC[C@H]2[C@]1(C=O)CCC[C@@](C)(C(=O)[O-])[C@H]1[C@@H]3C(=O)[O-]; InChIKey VNCQCPQAMDQEBY-YTJHIPEWSA-L

Synonyms: (1S,2S,3S,4R,8R,9R,12S)-8-formyl-12-hydroxy-4-methyl-13-methylidenetetracyclo[10.2.1.0(1,9).0(3,8)]pentadecane-2,4-dicarboxylate; 4a-formyl-7alpha-hydroxy-1-methyl-8-methylidene-4aalpha,4bbeta-gibbane-1alpha,10beta-dicarboxylate; GA19; Gibberellin A19; gibberellin A19

KEGG C02034; MetaCyc CPD1F-96; ChEBI 58587

Formed in:
- O2 + 2-Oxoglutarate + Gibberellin A44 diacid => H2O + CO2 + Succinate + Gibberellin 19 (rxn02697, EC 1.14.11.12)
- Gibberellin A24 <=> Gibberellin 19 (rxn04204)
- O2 + 2-Oxoglutarate + Gibberellin 44 => CO2 + Succinate + H+ + Gibberellin 19 (rxn04965, EC 1.14.11.12)
Consumed in:
- Gibberellin 19 => CO2 + Gibberellin 20 (rxn02698, EC 1.14.11.12)
- O2 + 2-Oxoglutarate + Gibberellin 19 => CO2 + Succinate + H+ + GA17 (rxn26499, EC 1.14.11.-)
- O2 + 2-Oxoglutarate + Gibberellin 19 => 2 CO2 + Succinate + H+ + Gibberellin 20 (rxn26513, EC 1.14.11.-)
- 2 O2 + 2 2-Oxoglutarate + H+ + Gibberellin 19 => H2O + 3 CO2 + 2 Succinate + Gibberellin 20 (rxn39424)
- O2 + H+ + Gibberellin 19 => H2O + CO2 + gibberellin A20 (rxn54933)